4-acetoxybenzyl alcohol + NAD(+) = 4-acetoxybenzaldehyde + NADH + H(+)
Rhea reaction RHEA:65048

Participants:
- 4-acetoxybenzyl alcohol: CHEBI:156306; formula C9H10O3, charge 0; SMILES CC(=O)Oc1ccc(CO)cc1
- NAD(+) [NAD(1−)]: CHEBI:57540; formula C21H26N7O14P2, charge -1; SMILES NC(=O)c1ccc[n+]([C@@H]2O[C@H](COP(=O)([O-])OP(=O)([O-])OC[C@H]3O[C@@H](n4cnc5c(N)ncnc54)[C@H](O)[C@@H]3O)[C@@H](O)[C@H]2O)c1
- 4-acetoxybenzaldehyde [4-acetoxy benzaldehyde]: CHEBI:86559; formula C9H8O3, charge 0; SMILES CC(=O)Oc1ccc(C=O)cc1
- NADH [NADH(2−)]: CHEBI:57945; formula C21H27N7O14P2, charge -2; SMILES NC(=O)C1=CN([C@@H]2O[C@H](COP(=O)([O-])OP(=O)([O-])OC[C@H]3O[C@@H](n4cnc5c(N)ncnc54)[C@H](O)[C@@H]3O)[C@@H](O)[C@H]2O)C=CC1
- H(+) [hydron]: CHEBI:15378; formula H, charge 1; SMILES [H+]
Reaction SMILES (left to right): CC(=O)OC1=CC=C(CO)C=C1.NC(=O)C1=CC=C[N+]([C@@H]2O[C@H](COP(=O)([O-])OP(=O)([O-])OC[C@H]3O[C@@H](N4C=NC5=C4N=CN=C5N)[C@H](O)[C@@H]3O)[C@@H](O)[C@H]2O)=C1>>[H]C(=O)C1=CC=C(OC(C)=O)C=C1.NC(=O)C1=CN([C@@H]2O[C@H](COP(=O)([O-])OP(=O)([O-])OC[C@H]3O[C@@H](N4C=NC5=C4N=CN=C5N)[C@H](O)[C@@H]3O)[C@@H](O)[C@H]2O)C=CC1.[H+]
Status: approved, chemically balanced.
Gene Ontology function: GO:0018456 aryl-alcohol dehydrogenase (NAD+) activity
Specific form of: an aromatic primary alcohol + NAD(+) = an aromatic aldehyde + NADH + H(+) (RHEA:12076)

Enzymes curated in Swiss-Prot (1 proteins, 1 organisms):
- Bacteroides fragilis (strain ATCC 25285 / DSM 2151 / CCUG 4856 / JCM 11019 / LMG 10263 / NCTC 9343 / Onslow / VPI 2553 / EN-2): hdhA, 7alpha-hydroxysteroid dehydrogenase (Q5LA59; experimental; PMID:21600233)

Literature: PMID:21600233
